MNXR206554: reaction in the MetaNetX namespace

Reaction: (25R)-3alpha,7alpha,12alpha-trihydroxy-5beta-cholestan-26-oyl-CoA = 25(S)-trihydroxycoprostanoyl-CoA
Mass and charge balanced.
Compounds:
- (25R)-3alpha,7alpha,12alpha-trihydroxy-5beta-cholestan-26-oyl-CoA (MNXM1103601; chebi:58677), C48H76N7O20P3S, charge -4, SMILES C[C@H](CCC[C@@H](C)[C@H]1CC[C@H]2[C@@H]3[C@H](O)C[C@@H]4C[C@H](O)CC[C@]4(C)[C@H]3C[C@H](O)[C@]12C)C(=O)SCCNC(=O)CCNC(=O)[C@H](O)C(C)(C)COP(=O)([O-])OP(=O)([O-])OC[C@H]1O[C@@H](N2C=NC3=C2N=CN=C3N)[C@H](O)[C@@H]1OP(=O)([O-])[O-]
- 25(S)-trihydroxycoprostanoyl-CoA (MNXM1560366; vmhM:CE5166), C48H76N7O20P3S, charge -4, SMILES CC(CCC[C@@H](C)[C@H]1CC[C@H]2C3[C@H](O)C[C@@H]4C[C@H](O)CCC4(C)[C@H]3C[C@H](O)C12C)C(=O)SCCN=C([O-])CCN=C([O-])C(O)C(C)(C)COP(=O)(O)OP(=O)(O)OC[C@H]1OC(N2C=NC3=C(N)N=CN=C32)C(O)C1OP(=O)([O-])[O-]

The same reaction in each source database:
- VMH RE2624M: 25(S)-trihydroxycoprostanoyl-CoA => (25R)-3alpha,7alpha,12alpha-trihydroxy-5beta-cholestan-26-oyl-CoA(4-)
- VMH RE2624X: 25(S)-trihydroxycoprostanoyl-CoA => (25R)-3alpha,7alpha,12alpha-trihydroxy-5beta-cholestan-26-oyl-CoA(4-)
